A biochemical reaction

## Equation
3-Methylxanthine + NADPH + H+ + Oxygen <=> Xanthine + NADP+ + Formaldehyde + H2O

## Compounds
H2O (C00001, H2O)
NADPH (C00005, C21H30N7O17P3)
NADP+ (C00006, C21H29N7O17P3)
Oxygen (C00007, O2)
Formaldehyde (C00067, CH2O)
H+ (C00080, H)
Xanthine (C00385, C5H4N4O2)
3-Methylxanthine (C16357, C6H6N4O2)

## Substrate-product pairs
NADPH / NADP+ (RC00001)
Xanthine / 3-Methylxanthine (RC00334)
Formaldehyde / 3-Methylxanthine (RC01797)

## Pathways
Caffeine metabolism (map00232)
Metabolic pathways (map01100)
Biosynthesis of secondary metabolites (map01110)
Microbial metabolism in diverse environments (map01120)

Name of this reaction: 3-methylxanthine:oxygen oxidoreductase (N3-demethylating)
KEGG reaction R07968

## Enzymes
methylxanthine N3-demethylase (EC 1.14.13.179)

## Orthologs
methylxanthine N3-demethylase (ndmB, K21723)

## Comment
heteroxanthine demethylase

## Cross-references
RHEA: 36294
